cGMP-dependent 3',5'-cyclic phosphodiesterase (gene PDE2A, UniProt P14099, BMDBP01256)

Organism: Bos taurus
Type: enzyme
EC: 3.1.4.17
General function: Involved in 3',5'-cyclic-nucleotide phosphodiesterase a
Specific function: Cyclic nucleotide phosphodiesterase with a dual-specificity for the second messengers cAMP and cGMP, which are key regulators of many important physiological processes.; FUNCTION: Isoform PDE2A2: Regulates mitochondrial cAMP levels and respiration. Involved in the regulation of mitochondria morphology/dynamics and apoptotic cell death via local modulation of cAMP/PKA signaling in the mitochondrion, including the monitoring of local cAMP levels at the outer mitochondrial membrane and of PKA-dependent phosphorylation of DNM1L.

Associated metabolites
Cyclic GMP